MNXR111718: R08140

Reaction: 3-Epiecdysone + NAD(+) = NADH + H(+) + 3-dehydroecdysone
Mass and charge balanced.
Compounds:
- 3-Epiecdysone (MNXM10006; chebi:80531), C27H44O6, charge 0, SMILES C[C@H]([C@H](O)CCC(C)(C)O)[C@H]1CC[C@@]2(O)C3=CC(=O)[C@@H]4C[C@H](O)[C@@H](O)C[C@]4(C)[C@H]3CC[C@]12C
- NAD(+) (MNXM8; chebi:57540), C21H26N7O14P2, charge -1, SMILES NC(=O)C1=CC=C[N+]([C@@H]2O[C@H](COP(=O)([O-])OP(=O)([O-])OC[C@H]3O[C@@H](N4C=NC5=C4N=CN=C5N)[C@H](O)[C@@H]3O)[C@@H](O)[C@H]2O)=C1
- NADH (MNXM10; chebi:57945), C21H27N7O14P2, charge -2, SMILES NC(=O)C1=CN([C@@H]2O[C@H](COP(=O)([O-])OP(=O)([O-])OC[C@H]3O[C@@H](N4C=NC5=C4N=CN=C5N)[C@H](O)[C@@H]3O)[C@@H](O)[C@H]2O)C=CC1
- H(+) (MNXM1; mnx:PROTON), H, charge 1, SMILES [H+]
- 3-dehydroecdysone (MNXM2610; chebi:17058), C27H42O6, charge 0, SMILES C[C@H]([C@H](O)CCC(C)(C)O)[C@H]1CC[C@@]2(O)C3=CC(=O)[C@@H]4CC(=O)[C@@H](O)C[C@]4(C)[C@H]3CC[C@]12C
EC numbers: 1.1.1.-

The same reaction in each source database:
- KEGG R08140: 3-Dehydroecdysone + NADH + H+ <=> 3-Epiecdysone + NAD+
- ModelSEED rxn11526 (R08140): NADH + H+ + 3-Dehydroecdysone = NAD + 3-Epiecdysone
